Curated chemical-gene interactions, Comparative Toxicogenomics Database (part 6 of 7)
Organism: Homo sapiens

- [the compound co-treated with nutlin 3] results in increased secretion of RPS15A protein (PMID 38460933)
- [the compound co-treated with nutlin 3] results in increased secretion of RPS18 protein (PMID 38460933)
- [the compound co-treated with nutlin 3] results in increased secretion of RPS2 protein (PMID 38460933)
- [the compound co-treated with nutlin 3] results in increased secretion of RPS20 protein (PMID 38460933)
- [the compound co-treated with nutlin 3] results in increased secretion of RPS23 protein (PMID 38460933)
- [the compound co-treated with nutlin 3] results in increased secretion of RPS26 protein (PMID 38460933)
- [the compound co-treated with nutlin 3] results in increased secretion of RPS4X protein (PMID 38460933)
- [the compound co-treated with nutlin 3] results in increased expression of RRAD mRNA (PMID 38460933)
- [the compound co-treated with nutlin 3] results in increased secretion of RRAD protein (PMID 38460933)
- [the compound co-treated with nutlin 3] results in increased secretion of RRM1 protein (PMID 38460933)
- [the compound co-treated with nutlin 3] results in increased expression of and results in increased secretion of RRM2B protein (PMID 38460933)
- [the compound co-treated with nutlin 3] results in increased expression of RRM2B mRNA (PMID 38460933)
- [the compound co-treated with nutlin 3] results in increased secretion of RTCA protein (PMID 38460933)
- [the compound co-treated with nutlin 3] results in increased secretion of RTCB protein (PMID 38460933)
- [the compound co-treated with nutlin 3] results in increased secretion of RUVBL1 protein (PMID 38460933)
- [the compound co-treated with nutlin 3] results in increased expression of S100A10 protein (PMID 38460933)
- [the compound co-treated with nutlin 3] results in increased secretion of S100A13 protein (PMID 38460933)
- [the compound co-treated with nutlin 3] results in increased secretion of S100A4 protein (PMID 38460933)
- [the compound co-treated with nutlin 3] results in increased secretion of S100P protein (PMID 38460933)
- [the compound co-treated with nutlin 3] results in increased secretion of SAFB protein (PMID 38460933)
- [the compound co-treated with nutlin 3] results in increased secretion of SAR1A protein (PMID 38460933)
- [the compound co-treated with nutlin 3] results in increased secretion of SARS1 protein (PMID 38460933)
- [the compound co-treated with nutlin 3] results in increased expression of and results in increased secretion of SARS2 protein (PMID 38460933)
- the compound inhibits the reaction [N(1),N(11)-diethylnorspermine results in increased expression of SAT1 mRNA] (PMID 16637064)
- [the compound co-treated with nutlin 3] results in increased expression of SAT2 mRNA (PMID 38460933)
- [the compound co-treated with nutlin 3] results in increased expression of SBK1 mRNA (PMID 38460933)
- [the compound co-treated with nutlin 3] results in increased expression of SCARB2 protein (PMID 38460933)
- the compound inhibits the reaction [ciprofibrate results in increased expression of SCD1 mRNA] (PMID 11172741)
- [the compound co-treated with nutlin 3] results in increased expression of SCGB1D2 mRNA (PMID 38460933)
- [the compound co-treated with nutlin 3] results in increased expression of SCN3B mRNA (PMID 38460933)
- the compound inhibits the reaction [Dexamethasone results in increased expression of SCNN1B mRNA] (PMID 10942727)
- the compound inhibits the reaction [Dexamethasone results in increased expression of SCNN1G mRNA] (PMID 10942727)
- [the compound co-treated with nutlin 3] results in increased secretion of SCP2 protein (PMID 38460933)
- [the compound co-treated with nutlin 3] results in increased expression of SDC3 mRNA (PMID 38460933)
- [the compound co-treated with nutlin 3] results in increased expression of SDC4 protein (PMID 38460933)
- [the compound co-treated with nutlin 3] results in increased secretion of SEC13 protein (PMID 38460933)
- [the compound co-treated with nutlin 3] results in increased secretion of SEC16A protein (PMID 38460933)
- [the compound co-treated with nutlin 3] results in increased secretion of SEC24C protein (PMID 38460933)
- [the compound co-treated with nutlin 3] results in increased secretion of SEC31A protein (PMID 38460933)
- [the compound co-treated with nutlin 3] results in increased secretion of SEMA3B protein (PMID 38460933)
- [the compound co-treated with nutlin 3] results in increased expression of SEMA3G mRNA (PMID 38460933)
- [the compound co-treated with nutlin 3] results in increased secretion of SEPHS1 protein (PMID 38460933)
- [the compound co-treated with nutlin 3] results in increased expression of SEPT3 mRNA (PMID 38460933)
- [the compound co-treated with nutlin 3] results in increased expression of SEPT4 mRNA (PMID 38460933)
- [the compound co-treated with nutlin 3] results in increased secretion of SEPTIN10 protein (PMID 38460933)
- [the compound co-treated with nutlin 3] results in increased secretion of SEPTIN11 protein (PMID 38460933)
- [the compound co-treated with nutlin 3] results in increased secretion of SEPTIN2 protein (PMID 38460933)
- [the compound co-treated with nutlin 3] results in increased expression of SEPTIN5 mRNA (PMID 38460933)
- [the compound co-treated with nutlin 3] results in increased secretion of SEPTIN7 protein (PMID 38460933)
- [the compound co-treated with nutlin 3] results in increased secretion of SEPTIN8 protein (PMID 38460933)
- [the compound co-treated with nutlin 3] results in increased expression of SERPINA1 mRNA (PMID 38460933)
- [the compound co-treated with nutlin 3] results in increased secretion of SERPINB1 protein (PMID 38460933)
- [the compound co-treated with nutlin 3] results in increased expression of SERPINB5 mRNA (PMID 38460933)
- [the compound co-treated with nutlin 3] results in increased secretion of SERPINB6 protein (PMID 38460933)
- [the compound co-treated with nutlin 3] results in increased expression of SERTAD1 mRNA (PMID 38460933)
- [the compound co-treated with nutlin 3] results in increased expression of SESN2 mRNA (PMID 38460933)
- the compound inhibits the reaction [erastin results in increased expression of SESN2 mRNA] (PMID 31323261)
- [the compound co-treated with nutlin 3] results in increased secretion of SETD6 protein (PMID 38460933)
- [the compound co-treated with nutlin 3] results in increased secretion of SETD7 protein (PMID 38460933)
- [the compound co-treated with nutlin 3] results in increased secretion of SF1 protein (PMID 38460933)
- [the compound co-treated with nutlin 3] results in increased secretion of SF3A1 protein (PMID 38460933)
- [the compound co-treated with nutlin 3] results in increased secretion of SF3A3 protein (PMID 38460933)
- [the compound co-treated with nutlin 3] results in increased secretion of SF3B2 protein (PMID 38460933)
- [the compound co-treated with nutlin 3] results in increased secretion of SF3B6 protein (PMID 38460933)
- [the compound co-treated with nutlin 3] results in increased expression of SFN mRNA (PMID 38460933)
- [the compound co-treated with nutlin 3] results in increased secretion of SFN protein (PMID 38460933)
- the compound inhibits the reaction [Cadmium Chloride results in increased expression of SGK1 mRNA] (PMID 25128767)
- the compound inhibits the reaction [Cadmium Chloride results in increased expression of SGK1 protein] (PMID 25128767)
- [the compound co-treated with nutlin 3] results in increased expression of SH2D2A mRNA (PMID 38460933)
- [the compound co-treated with nutlin 3] results in increased secretion of SH3BGRL protein (PMID 38460933)
- [the compound co-treated with nutlin 3] results in increased secretion of SH3GL1 protein (PMID 38460933)
- [the compound co-treated with nutlin 3] results in increased expression of SHE mRNA (PMID 38460933)
- [the compound co-treated with nutlin 3] results in increased secretion of SHMT2 protein (PMID 38460933)
- [the compound co-treated with nutlin 3] results in increased secretion of SIAE protein (PMID 38460933)
- the compound affects the reaction [antimony trichloride results in decreased expression of SIRT1 mRNA] (PMID 30055241)
- [the compound co-treated with nutlin 3] results in increased expression of SIRT2 mRNA (PMID 38460933)
- [the compound co-treated with nutlin 3] results in increased expression of SIRT4 mRNA (PMID 38460933)
- [the compound co-treated with nutlin 3] results in increased secretion of SKP1 protein (PMID 38460933)
- [the compound co-treated with nutlin 3] results in increased expression of SLAMF7 mRNA (PMID 38460933)
- [the compound co-treated with nutlin 3] results in increased secretion of SLC12A2 protein (PMID 38460933)
- the compound inhibits the reaction [1-Methyl-4-phenylpyridinium results in increased expression of SLC25A14 mRNA] (PMID 20600837)
- the compound inhibits the reaction [Dopamine results in increased expression of SLC25A14 mRNA] (PMID 20600837)
- [the compound co-treated with nutlin 3] results in increased expression of SLC25A15 mRNA (PMID 38460933)
- [the compound co-treated with nutlin 3] results in increased expression of SLC25A45 mRNA (PMID 38460933)
- [the compound co-treated with nutlin 3] results in increased secretion of SLC25A5 protein (PMID 38460933)
- [the compound co-treated with nutlin 3] results in increased secretion of SLC27A2 protein (PMID 38460933)
- [the compound co-treated with nutlin 3] results in increased expression of SLC2A5 mRNA (PMID 38460933)
- [the compound co-treated with nutlin 3] results in increased expression of SLC30A1 protein (PMID 38460933)
- the compound inhibits the reaction [zinc chloride results in decreased expression of SLC30A5 mRNA] (PMID 17234632)
- [the compound co-treated with nutlin 3] results in increased expression of SLC35D1 mRNA (PMID 38460933)
- the compound inhibits the reaction [Vehicle Emissions results in increased expression of SLC3A2 mRNA] (PMID 26621329)
- [the compound co-treated with nutlin 3] results in increased expression of SLC45A4 mRNA (PMID 38460933)
- [the compound co-treated with nutlin 3] results in increased expression of SLC4A11 mRNA (PMID 38460933)
- [the compound co-treated with nutlin 3] results in increased expression of SLC4A8 mRNA (PMID 38460933)
- [the compound co-treated with nutlin 3] results in increased expression of SLC52A1 mRNA (PMID 38460933)
- [the compound co-treated with nutlin 3] results in increased expression of SLC52A2 mRNA (PMID 38460933)
- [the compound co-treated with nutlin 3] results in increased expression of SLC6A8 mRNA (PMID 38460933)
- the compound inhibits the reaction [Vehicle Emissions results in increased expression of SLC7A5 mRNA] (PMID 26621329)
- [the compound co-treated with nutlin 3] results in increased expression of and results in increased secretion of SLC9A3R1 protein (PMID 38460933)
- [the compound co-treated with nutlin 3] results in increased expression of SLC9A3R1 mRNA (PMID 38460933)
- [the compound co-treated with nutlin 3] results in increased expression of SLFN5 mRNA (PMID 38460933)
- the compound inhibits the reaction [diethyl maleate results in increased expression of SMPD1 mRNA] (PMID 25762726)
- [the compound co-treated with nutlin 3] results in increased expression of SMPDL3B mRNA (PMID 38460933)
- [the compound co-treated with nutlin 3] results in increased secretion of SMS protein (PMID 38460933)
- [the compound co-treated with nutlin 3] results in increased expression of SMTNL2 mRNA (PMID 38460933)
- [the compound co-treated with nutlin 3] results in increased secretion of SMU1 protein (PMID 38460933)
- [the compound co-treated with nutlin 3] results in increased expression of SNAI2 mRNA (PMID 38460933)
- [the compound co-treated with nutlin 3] results in increased expression of SNAI3 mRNA (PMID 38460933)
- [the compound co-treated with nutlin 3] results in increased expression of SNCB mRNA (PMID 38460933)
- [the compound co-treated with nutlin 3] results in increased expression of SNN mRNA (PMID 38460933)
- [the compound co-treated with nutlin 3] results in increased secretion of SNRNP200 protein (PMID 38460933)
- [the compound co-treated with nutlin 3] results in increased secretion of SNRPB protein (PMID 38460933)
- [the compound co-treated with nutlin 3] results in increased secretion of SNRPD2 protein (PMID 38460933)
- [the compound co-treated with nutlin 3] results in increased secretion of SNRPD3 protein (PMID 38460933)
- [the compound co-treated with nutlin 3] results in increased secretion of SNX1 protein (PMID 38460933)
- [the compound co-treated with nutlin 3] results in increased expression of and results in increased secretion of SNX2 protein (PMID 38460933)
- [the compound co-treated with nutlin 3] results in increased expression of SNX22 mRNA (PMID 38460933)
- [the compound co-treated with nutlin 3] results in increased expression of SOCS1 mRNA (PMID 38460933)
- the compound inhibits the reaction [Arachidonic Acid results in increased expression of SOD2 mRNA] (PMID 12031898)
- the compound inhibits the reaction [Paclitaxel results in increased expression of SOD2 mRNA] (PMID 9852137)
- the compound inhibits the reaction [SOD2 protein results in increased expression of SOD2 mRNA] (PMID 15683720, 15683720)
- the compound inhibits the reaction [Vinblastine results in increased expression of SOD2 mRNA] (PMID 9852137)
- the compound inhibits the reaction [Vincristine results in increased expression of SOD2 mRNA] (PMID 9852137)
- SOD2 protein inhibits the reaction [the compound results in increased susceptibility to TNF protein] (PMID 11880364)
- [the compound co-treated with nutlin 3] results in increased expression of SOWAHD mRNA (PMID 38460933)
- [the compound co-treated with nutlin 3] results in increased expression of SPATA18 mRNA (PMID 38460933)
- [the compound co-treated with nutlin 3] results in increased expression of SPINT1 mRNA (PMID 38460933)
- [the compound co-treated with nutlin 3] results in increased secretion of SPR protein (PMID 38460933)
- [the compound co-treated with nutlin 3] results in increased expression of SPRY1 mRNA (PMID 38460933)
- the compound inhibits the reaction [di-2-pyridylketone-4,4-dimethyl-3-thiosemicarbazone results in increased expression of SQSTM1 mRNA] (PMID 25301941)
- [the compound co-treated with nutlin 3] results in increased secretion of SRM protein (PMID 38460933)
- [the compound co-treated with nutlin 3] results in increased expression of SRPX mRNA (PMID 38460933)
- [the compound co-treated with nutlin 3] results in increased secretion of SRRM2 protein (PMID 38460933)
- [the compound co-treated with nutlin 3] results in increased secretion of SRRT protein (PMID 38460933)
- [the compound co-treated with nutlin 3] results in increased secretion of SRSF11 protein (PMID 38460933)
- [the compound co-treated with nutlin 3] results in increased secretion of ST13 protein (PMID 38460933)
- [the compound co-treated with nutlin 3] results in increased expression of ST6GALNAC6 mRNA (PMID 38460933)
- [the compound co-treated with nutlin 3] results in increased expression of STAT5A mRNA (PMID 38460933)
- [the compound co-treated with nutlin 3] results in increased expression of STC1 mRNA (PMID 38460933)
- [the compound co-treated with nutlin 3] results in increased secretion of SUB1 protein (PMID 38460933)
- the compound inhibits the reaction [Gallic Acid results in increased expression of SULT1A1 mRNA] (PMID 16308312)
- [the compound co-treated with nutlin 3] results in increased secretion of SULT1A4 protein (PMID 38460933)
- [the compound co-treated with nutlin 3] results in increased secretion of SUMO1 protein (PMID 38460933)
- [the compound co-treated with nutlin 3] results in increased secretion of SUPT5H protein (PMID 38460933)
- [the compound co-treated with nutlin 3] results in increased expression of SYK mRNA (PMID 38460933)
- [the compound co-treated with nutlin 3] results in increased expression of SYNPO2 mRNA (PMID 38460933)
- [the compound co-treated with nutlin 3] results in increased secretion of SYPL1 protein (PMID 38460933)
- [the compound co-treated with nutlin 3] results in increased expression of SYT8 mRNA (PMID 38460933)
- [the compound co-treated with nutlin 3] results in increased expression of SYTL1 mRNA (PMID 38460933)
- [the compound co-treated with nutlin 3] results in increased secretion of TACC1 protein (PMID 38460933)
- [the compound co-treated with nutlin 3] results in increased secretion of TALDO1 protein (PMID 38460933)
- [the compound co-treated with nutlin 3] results in increased expression of TAP1 mRNA (PMID 38460933)
- [the compound co-treated with nutlin 3] results in increased expression of TASP1 mRNA (PMID 38460933)
- the compound inhibits the reaction [Dexamethasone results in increased expression of TAT mRNA] (PMID 28483492)
- [the compound co-treated with nutlin 3] results in increased secretion of TAX1BP3 protein (PMID 38460933)
- [the compound co-treated with nutlin 3] results in increased secretion of TBC1D10B protein (PMID 38460933)
- [the compound co-treated with nutlin 3] results in increased expression of TBXA2R mRNA (PMID 38460933)
- [the compound co-treated with nutlin 3] results in increased expression of TCEA3 mRNA (PMID 38460933)
- [the compound co-treated with nutlin 3] results in increased secretion of TCERG1 protein (PMID 38460933)
- [the compound co-treated with nutlin 3] results in increased expression of TEAD3 mRNA (PMID 38460933)
- [the compound co-treated with nutlin 3] results in increased expression of TEF mRNA (PMID 38460933)
- [the compound co-treated with nutlin 3] results in increased secretion of TERF2IP protein (PMID 38460933)
- [the compound co-treated with nutlin 3] results in increased expression of TGFBR1 mRNA (PMID 38460933)
- [the compound co-treated with nutlin 3] results in increased expression of THBS1 protein (PMID 38460933)
- [the compound co-treated with nutlin 3] results in increased expression of THSD1 mRNA (PMID 38460933)
- [the compound co-treated with nutlin 3] results in increased secretion of TIAL1 protein (PMID 38460933)
- [the compound co-treated with nutlin 3] results in increased expression of TIGAR protein (PMID 38460933)
- [the compound co-treated with nutlin 3] results in increased expression of TINCR mRNA (PMID 38460933)
- [the compound co-treated with nutlin 3] results in increased expression of TLE6 mRNA (PMID 38460933)
- [the compound co-treated with nutlin 3] results in increased secretion of TLN1 protein (PMID 38460933)
- [the compound co-treated with nutlin 3] results in increased expression of TLR2 mRNA (PMID 38460933)
- [the compound co-treated with nutlin 3] results in increased expression of TLR3 mRNA (PMID 38460933)
- [the compound co-treated with nutlin 3] results in increased secretion of TMA16 protein (PMID 38460933)
- the compound inhibits the reaction [Dihydrotestosterone results in increased expression of TMEFF2 mRNA] (PMID 23405127)
- [the compound co-treated with nutlin 3] results in increased expression of TMEM106B protein (PMID 38460933)
- [the compound co-treated with nutlin 3] results in increased expression of TMEM150A mRNA (PMID 38460933)
- [the compound co-treated with nutlin 3] results in increased expression of TMEM151A mRNA (PMID 38460933)
- [the compound co-treated with nutlin 3] results in increased expression of TMEM173 mRNA (PMID 38460933)
- [the compound co-treated with nutlin 3] results in increased expression of TMEM243 mRNA (PMID 38460933)
- [the compound co-treated with nutlin 3] results in increased expression of TMEM255A mRNA (PMID 38460933)
- [the compound co-treated with nutlin 3] results in increased expression of TMEM27 mRNA (PMID 38460933)
- [the compound co-treated with nutlin 3] results in increased expression of TMEM40 mRNA (PMID 38460933)
- [the compound co-treated with nutlin 3] results in increased expression of TMEM52 mRNA (PMID 38460933)
- [the compound co-treated with nutlin 3] results in increased expression of TMEM63B mRNA (PMID 38460933)
- [the compound co-treated with nutlin 3] results in increased expression of TMOD2 mRNA (PMID 38460933)
- [the compound co-treated with nutlin 3] results in increased secretion of TMPO protein (PMID 38460933)
- the compound inhibits the reaction [Tetradecanoylphorbol Acetate results in increased expression of TNF protein] (PMID 12812920)
- the compound inhibits the reaction [TNF protein results in increased expression of VCAM1 mRNA] (PMID 10100995)
- the compound inhibits the reaction [TNF results in increased abundance of Nitric Oxide] (PMID 16492401)
- the compound inhibits the reaction [Zinc deficiency promotes the reaction [Tetradecanoylphorbol Acetate results in increased expression of TNF protein]] (PMID 12812920)
- TNFAIP3 protein inhibits the reaction [the compound results in increased susceptibility to TNF protein] (PMID 11880364)
- [TNF protein co-treated with the compound] results in decreased expression of TP53 protein (PMID 23968587)
- the compound inhibits the reaction [Celecoxib results in increased expression of TNFRSF10B mRNA] (PMID 15572759)
- the compound inhibits the reaction [sodium arsenite results in increased expression of TNFRSF10B mRNA] (PMID 32506763)
- [the compound co-treated with nutlin 3] results in increased expression of TNFRSF10C mRNA (PMID 38460933)
- [the compound co-treated with nutlin 3] results in increased expression of TNFRSF14 mRNA (PMID 38460933)
- [the compound co-treated with nutlin 3] results in increased expression of TNK1 mRNA (PMID 38460933)
- [the compound co-treated with nutlin 3] results in increased secretion of TOR1AIP1 protein (PMID 38460933)
- Cadmium Chloride inhibits the reaction [the compound results in increased expression of and results in increased activity of TP53 protein] (PMID 10531375)
- Cadmium inhibits the reaction [the compound results in increased expression of and results in increased activity of TP53 protein] (PMID 10531375)
- [the compound co-treated with nutlin 3] results in increased expression of and results in increased secretion of TP53 protein (PMID 38460933)
- the compound results in increased expression of and affects the localization of TP53 protein (PMID 12807743)
- the compound results in increased expression of and results in increased activity of TP53 protein (PMID 10531375)
- Morphine inhibits the reaction [the compound results in increased expression of TP53 protein modified form] (PMID 12927789)
- Naloxone inhibits the reaction [Morphine inhibits the reaction [the compound results in increased expression of TP53 protein modified form]] (PMID 12927789)
- [the compound co-treated with nutlin 3] results in increased expression of TP53I11 mRNA (PMID 38460933)
- the compound inhibits the reaction [Arsenic Trioxide results in increased expression of TP53I11 mRNA] (PMID 19333544)
- [the compound co-treated with nutlin 3] results in increased expression of and results in increased secretion of TP53I3 protein (PMID 38460933)
- [the compound co-treated with nutlin 3] results in increased expression of TP53I3 mRNA (PMID 38460933)
- [the compound co-treated with nutlin 3] results in increased expression of TP53INP1 mRNA (PMID 38460933)
- [the compound co-treated with nutlin 3] results in increased expression of TP53INP2 mRNA (PMID 38460933)
- [the compound co-treated with nutlin 3] results in increased expression of TP53TG1 mRNA (PMID 38460933)
- [the compound co-treated with nutlin 3] results in increased secretion of TPD52 protein (PMID 38460933)
- [the compound co-treated with nutlin 3] results in increased secretion of TPT1 protein (PMID 38460933)
- [the compound co-treated with nutlin 3] results in increased expression of TRAK1 mRNA (PMID 38460933)
- [the compound co-treated with nutlin 3] results in increased expression of TRANK1 mRNA (PMID 38460933)
- [the compound co-treated with nutlin 3] results in increased secretion of TRAP1 protein (PMID 38460933)
- [the compound co-treated with nutlin 3] results in increased expression of TREM2 mRNA (PMID 38460933)
- [the compound co-treated with nutlin 3] results in increased expression of TRIM22 mRNA (PMID 38460933)
- [the compound co-treated with nutlin 3] results in increased expression of TRIM29 mRNA (PMID 38460933)
- [the compound co-treated with nutlin 3] results in increased expression of TRIM3 mRNA (PMID 38460933)
- [the compound co-treated with nutlin 3] results in increased secretion of TRIM3 protein (PMID 38460933)
- [the compound co-treated with nutlin 3] results in increased expression of TRIM31 mRNA (PMID 38460933)
- [the compound co-treated with nutlin 3] results in increased expression of TRIM67 mRNA (PMID 38460933)
- [the compound co-treated with nutlin 3] results in increased expression of TRIM8 mRNA (PMID 38460933)
- [the compound co-treated with nutlin 3] results in increased expression of TRO mRNA (PMID 38460933)
- the compound inhibits the reaction [1,25-dihydroxyvitamin D results in increased expression of TRPV6 mRNA] (PMID 16362534)
- [the compound co-treated with nutlin 3] results in increased expression of TSPAN10 mRNA (PMID 38460933)
- [the compound co-treated with nutlin 3] results in increased expression of TSPAN12 mRNA (PMID 38460933)
- [the compound co-treated with nutlin 3] results in increased secretion of TST protein (PMID 38460933)
- [the compound co-treated with nutlin 3] results in increased expression of TTC40 mRNA (PMID 38460933)
- [the compound co-treated with nutlin 3] results in increased expression of TTYH2 mRNA (PMID 38460933)
- [the compound co-treated with nutlin 3] results in increased secretion of TUBA4A protein (PMID 38460933)
- [the compound co-treated with nutlin 3] results in increased secretion of TUBB2B protein (PMID 38460933)
- [the compound co-treated with nutlin 3] results in increased secretion of TUBB3 protein (PMID 38460933)
- [the compound co-treated with nutlin 3] results in increased secretion of TUBB6 protein (PMID 38460933)
- [the compound co-treated with nutlin 3] results in increased secretion of TUBB8 protein (PMID 38460933)

Compound: Dactinomycin (MeSH D003609)
